A KEGG ortholog group

Pathways:
  Cell cycle (map04110)
  Oocyte meiosis (map04114)
  Ubiquitin mediated proteolysis (map04120)
  Progesterone-mediated oocyte maturation (map04914)
  Human T-cell leukemia virus 1 infection (map05166)

Functional classification:
  KEGG Orthology (KO) > Brite Hierarchies > Protein families: genetic information processing > Ubiquitin system
  KEGG Orthology (KO) > Brite Hierarchies > Protein families: genetic information processing > Chromosome and associated proteins
  Ubiquitin system > Ubiquitin ligases (E3) > Multi subunit type E3 > APC/C > Other subunits
  Chromosome and associated proteins > Eukaryotic type > Sister chromatid separation proteins > APC/C complex

This ortholog is anaphase-promoting complex subunit 16.
KEGG ortholog K25229
Symbol: APC16, ANAPC16

Genes in model organisms:
  Homo sapiens (human): ANAPC16
  Mus musculus (house mouse): Anapc16
  Rattus norvegicus (rat): Anapc16
  Danio rerio (zebrafish): anapc16

References:
  Hutchins JR et al. Systematic analysis of human protein complexes identifies chromosome segregation proteins. Science 328:593-9 (2010) doi:10.1126/science.1181348
